Relations of Homo sapiens TAB3 in Comparative Toxicogenomics Database, through Pathway Commons
Gene-to-gene relations here were derived automatically, often by joining two papers through a shared chemical. They need not mean that one gene acts on the other.

TAB3 has its expression controlled by MIR26A1 [PMID 30402207]; TAB3-AS1 [PMID 33656867]; TAB3-AS2 [PMID 33656867].
TAB3 is affected by 2,3,7,8-tetrachlorodibenzodioxine [PMID 20106945, 21632981, 26238291, 32109520, 33387578]; Aflatoxin B2 alpha [PMID 30157460]; CGP 52608 [PMID 28238834]; Copper [PMID 30911355]; Delta(9)-tetrahydrocannabinol [PMID 29691375]; FR900359 [PMID 37730182]; Zinc deficiency [PMID 18593933]; aflatoxin B1 [PMID 19770486, 21641981, 27153756]; benzo[a]pyrene [PMID 20106945, 21632981, 22316170, 26238291, 27901495]; benzo[a]pyrene diol epoxide I [PMID 26238291]; benzo[e]pyrene [PMID 30157460]; cadmium atom [PMID 35301059]; carbamazepine [PMID 25979313]; chelator [PMID 30911355]; cisplatin [PMID 27392435]; copper(II) sulfate [PMID 19549813]; doxorubicin [PMID 29803840]; ethyl methanesulfonate [PMID 23649840]; formaldehyde [PMID 23649840, 27905399]; leflunomide [PMID 28988120]; methapyrilene [PMID 30157460]; methyl methanesulfonate [PMID 23649840]; paracetamol [PMID 21420995]; quercetin [PMID 21632981, 30152185, 35688186]; sunitinib [PMID 31533062].
TAB3 is affected by urethane [PMID 28818685]; valproic acid [PMID 29154799].
TAB3 is in a complex with RORA.